Automatic matches of the figure's words to Homo sapiens gene names (unchecked): INPP5E

Caption: Farnesyl diphosphate (FPP) is diverted from the central mevalonate pathway via the action of a sesquiterpene synthase (5-epiaristolochene synthase (EAS)) to generate EA. Subsequent hydroxylations at C-1 and C-3 catalyzed by EAH yield capsidiol. A preferred hydroxylation order had not been established previously. IPP, isopentenyl pyrophosphate; OPP, pyrophosphate.
Paper: Kinetic and Molecular Analysis of 5-Epiaristolochene 1,3-Dihydroxylase, a Cytochrome P450 Enzyme Catalyzing Successive Hydroxylations of Sesquiterpenes. Shunji Takahashi, et al. J Biol Chem. ;280(5):3686-3696. PMC2859954, SF1
Pathway figure: Kinetic and Molecular Analysis of 5-Epiaristolochene 1,3-Dihydroxylase, a Cytochrome P450 Enzyme Catalyzing Successive Hydroxylations of Sesquiterpenes
